# ADAM12
Organism: Homo sapiens
Protein name: Disintegrin and metalloproteinase domain-containing protein 12

Ligands in cell-cell communication lists:
SDC4 (Syndecan-4): listed by Baccin 2019 (via LIANA), Cellinker (via LIANA), NicheNet v2; most lists have ligand and receptor the other way round
ITGB1 (Integrin beta-1): listed by Cellinker (via LIANA); most lists have ligand and receptor the other way round
ITGB3 (Integrin beta-3): listed by Cellinker (via LIANA)